SPHK2
Type: protein
Organism: Homo sapiens
Identifier: Q9NRA0
Protein name: Sphingosine kinase 2

Curated causal relations that act on it:
1. CASP1 (Caspase-1) up-regulates the activity of SPHK2 by binding.
  Evidence (PMID 20197547; Homo sapiens, HEK-293 cell): Our data so far indicated colocalization of SphK2 with caspase-1 at the plasma membrane after induction of apoptosis.These observations supported caspase-1–dependent cleavage of SphK2 at its N-terminus as a prerequisite for its release.
2. ERK1/2 (protein family: MAPK3, MAPK1) up-regulates SPHK2 by phosphorylation.
  Evidence (PMID 17311928; Homo sapiens, breast cancer cell; inferred from 70% family members): Sphingosine kinase type 2 activation by erk-mediated phosphorylation. site-directed mutagenesis indicated that hsphk2 is phosphorylated on ser-351 and thr-578 by erk1
3. Gbeta (protein family: GNB5, GNB3, GNB1, GNB2, GNB4) up-regulates SPHK2 by phosphorylation.
  Evidence (PMID 17311928; Homo sapiens, breast cancer cell; inferred from 70% family members): Sphingosine kinase type 2 activation by erk-mediated phosphorylation. site-directed mutagenesis indicated that hsphk2 is phosphorylated on ser-351 and thr-578 by erk1
4. MAPK1 (Mitogen-activated protein kinase 1) up-regulates SPHK2 by phosphorylation at Thr614 (AFRLEPLtPRGVLTV), Ser387 (PATVEPAsPTPAHSL).
  Evidence (PMID 17311928; Homo sapiens): Sphingosine kinase type 2 activation by erk-mediated phosphorylation. site-directed mutagenesis indicated that hsphk2 is phosphorylated on ser-351 and thr-578 by erk1
5. MAPK3 (Mitogen-activated protein kinase 3) up-regulates SPHK2 by phosphorylation at Ser387 (PATVEPAsPTPAHSL), Thr614 (AFRLEPLtPRGVLTV).
  Evidence (PMID 17311928; Homo sapiens, breast cancer cell): Sphingosine kinase type 2 activation by erk-mediated phosphorylation. site-directed mutagenesis indicated that hsphk2 is phosphorylated on ser-351 and thr-578 by erk1
6. miR‑137 (microRNA) destabilizes SPHK2 by post transcriptional regulation.
  Evidence (PMID 37533491; Homo sapiens, U-373MG cell): MiR‑137 is a diagnostic tumor‑suppressive miRNA that targets SPHK2 to promote M1‑type tumor‑associated macrophage polarization
7. NEDD4L (E3 ubiquitin-protein ligase NEDD4-like) destabilizes SPHK2 by ubiquitination.
  Evidence (PMID 34305532; Homo sapiens): In this study, we found that NEDD4L interacted with SphK2 to ubiquitinate SphK2 protein. NEDD4L Mediates the Degradation of SphK2 Protein Through the Ubiquitin-Proteasomal Pathway.